Organism: Homo sapiens
Source: CollecTRI2
Regulator class: candidate transcription cofactor
Content: signed links from curated resources and from text mining of abstracts (ExTRI2); counts in brackets are statements of an increase or a decrease

Repressed targets (2):
- MYBL2 (MYB proto-oncogene like 2): ExTRI2 (0 up, 3 down); PMID 14506250, 15923606
- MORF4L1 (mortality factor 4 like 1): ExTRI2; PMID 15923606

Regulator: MORF4L2 (mortality factor 4 like 2)
